Relations of Homo sapiens CCDC9 in Comparative Toxicogenomics Database, through Pathway Commons

CCDC9 is affected by 2,3,7,8-tetrachlorodibenzodioxine [PMID 21570461, 22574217]; FR900359 [PMID 37730182]; Licochalcone B [PMID 33647349]; N(alpha)-methyl-L-tryptophan [PMID 31054353]; acrylamide [PMID 32763439]; all-trans-retinoic acid [PMID 23724009]; amiodarone [PMID 19774075]; benzo[a]pyrene [PMID 27901495]; caffeine [PMID 35688186]; cisplatin [PMID 27392435]; coumarin [PMID 35688186]; cyclosporin A [PMID 25562108]; doxorubicin [PMID 29803840]; hexadecanoic acid [PMID 28073184]; ivermectin [PMID 32959892]; ozone [PMID 35430440]; ribonucleotide; sodium arsenite [PMID 30528433]; urethane [PMID 28818685]; valproic acid [PMID 29154799].